Organism: Homo sapiens

Regulation collected from pathway and interaction resources:
ATM (Serine-protein kinase ATM) acts on [this gene product] [SPIKE; PMID 17525332]

Intercellular roles and location: intracellular

Target: C5orf24
Identifier: Q7Z6I8
Protein name: UPF0461 protein C5orf24